MNXR205894: reaction in the MetaNetX namespace

Reaction: 2-Linoleoylglycerophosphocholine + cholesterol ester = Phosphatidylcholine + cholesterol
Not balanced or not checked.

The same reaction in each source database:
- VMH LCAT18e: cholesterol + Phosphatidylcholine => cholesterol ester + 2-Linoleoylglycerophosphocholine
